# ERCC8
Organism: Homo sapiens
Identifier: Q13216
Protein name: DNA excision repair protein ERCC-8

Regulation collected from pathway and interaction resources:
- COPS2+COPS3+COPS4+COPS5+COPS6+COPS7A+COPS7B+GPS1 complex inhibits ERCC8 [SPIKE; PMID 12732143]
- Transcription factors without a cited paper, each regulates transcription of ERCC8: E2F1 [PAZAR, RegNetwork, TRED, DoRothEA confidence A]
- hsa-miR-521 targets the mRNA of ERCC8 [miR2Disease, miRTarBase; PMID 18668526]
- Binding partners, no direction known: CBR1 [HPRD, SPIKE; PMID 16169070]; CUL4A [HINT, InnateDB; PMID 16751180, 16949367, 34526721, 21145461]; DDB1 [BioGRID, HINT, HPRD, Lit-BM-17; PMID 22232169, 16751180, 16949367, 22118460, 29531219, 34526721, 35271311, 12732143, 17392787, 22902626, 26826127]; FOS [KEGG]; GTF2H2 [DIP, HPRD, SPIKE; PMID 7664335]; POU1F1 [KEGG]; SLC20A1 [KEGG]; UQCRQ [HPRD, SPIKE; PMID 16169070]

Intercellular roles and location: intracellular